Antiviral Drugs in Wastewater-Based Epidemiology for Epidemic Surveillance and Alerting
Antiviral Drugs
in Wastewater-Based Epidemiology for
Epidemic Surveillance and Alerting. Bin Wang, et al. Environ Health (Wash). 2026 Feb 05;4(6). PMC13288225, F1

Development pathway framework of AVDs-based epidemic surveillance and alerting system
